A drug

Properties
  Formula: C18H20FN5O2
  Exact mass: 357.1601
  Mol weight: 357.38

Efficacy
  Antidiabetic, Dipeptidyl peptidase-4 (DPP-4) inhibitor

Targets
  DPP4 (CD26)

Pathways of the targets
  Protein digestion and absorption (hsa04974)

Metabolism
  Enzyme: CYP2D6

Class
  Antidiabetic agent
  DG02044  Hypoglycemic agent
  DG01601  DPP-4 inhibitor
  Metabolizing enzyme substrate
  DG01644  CYP2D6 substrate

The drug described above: Trelagliptin (USAN)
KEGG drug D10178

Classification
  Drug groups > Antidiabetic agent > DG02044  Hypoglycemic agent > DG01601  DPP-4 inhibitor > DG01284  Trelagliptin
  Drug groups > Metabolizing enzyme substrate > DG01644  CYP2D6 substrate > DG01284  Trelagliptin
  Target-based classification of drugs > Peptidases and inhibitors > Serine peptidases > Prolyl oligopeptidase family > DPP4 (CD26)
  Drug metabolizing enzymes and transporters [br08309.html] > Drug metabolizing enzymes

Comment
  Treatment of type 2 diabetes
  Chemical structure group: DG01284
  Product (DG01284): D10179<JP>

Cross-references
  CAS: 865759-25-7
  PubChem: 135626896
  PDB-CCD: 6RL[PDBj]
  LigandBox: D10178
